Organism: Homo sapiens
Source: CORUM
Cell line: HEK 293 cells
Purification: molecular sieving; pull down
Reference: PMID 17507929

Subunits (25):
- RPL11 (ribosomal protein L11): Large ribosomal subunit protein uL5
- RPL28 (ribosomal protein L28): Large ribosomal subunit protein eL28
- RPL32 (ribosomal protein L32): Large ribosomal subunit protein eL32
- RPL30 (ribosomal protein L30): Large ribosomal subunit protein eL30
- RPL19 (ribosomal protein L19): Large ribosomal subunit protein eL19
- EIF6 (eukaryotic translation initiation factor 6): Eukaryotic translation initiation factor 6
- RSL24D1 (ribosomal L24 domain containing 1): Probable ribosome biogenesis protein RLP24
- RPLP2 (ribosomal protein lateral stalk subunit P2): Large ribosomal subunit protein P2
- RPL36 (ribosomal protein L36): Large ribosomal subunit protein eL36
- RPL18A (ribosomal protein L18a): Large ribosomal subunit protein eL20
- RPL15 (ribosomal protein L15): Large ribosomal subunit protein eL15
- RPLP1 (ribosomal protein lateral stalk subunit P1): Large ribosomal subunit protein P1
- RPL35A (ribosomal protein L35a): Large ribosomal subunit protein eL33
- RPL14 (ribosomal protein L14): Large ribosomal subunit protein eL14
- DICER1 (dicer 1, ribonuclease III): Endoribonuclease Dicer
- RPL37A (ribosomal protein L37a): Large ribosomal subunit protein eL43
- RPL34 (ribosomal protein L34): Large ribosomal subunit protein eL34
- RPL7A (ribosomal protein L7a): Large ribosomal subunit protein eL8
- RPL27 (ribosomal protein L27): Large ribosomal subunit protein eL27
- RPL21 (ribosomal protein L21): Large ribosomal subunit protein eL21
- MOV10 (Mov10 RNA helicase): Helicase MOV-10
- RPL12 (ribosomal protein L12): Large ribosomal subunit protein uL11
- RPL10A (ribosomal protein L10a): Large ribosomal subunit protein uL1
- RPL13 (ribosomal protein L13): Large ribosomal subunit protein eL13
- RPL7 (ribosomal protein L7): Large ribosomal subunit protein uL30

Complex: TRBP containing complex (DICER, RPL7A, EIF6, MOV10 and subunits of the 60S ribosomal particle)
In mass spectrometric sequencing analyses the authors showed that in addition to RISC subunits they obtained protein sequences corresponding to nearly all subunits of the large (60S) ribosomal particle. The ability of eIF6 to inhibit joining of the 60S and 40S subunits of the ribosome and, thus, to prevent formation of a translationally competent complex, raises the possibility that eIF6 may repress translation by blocking initiation or ribosome recycling.
Functions: RNA binding; regulation of translation; RNA biosynthetic process
